Pathway figure: Reduced expression of FILIP1L, a novel WNT pathway inhibitor, is associated with poor survival, progression and chemoresistance in ovarian cancer
Paper: Reduced expression of FILIP1L, a novel WNT pathway inhibitor, is associated with poor survival, progression and chemoresistance in ovarian cancer. Mijung Kwon, et al. Oncotarget. 2016 Nov 22;7(47):77052-77070. PMC5340232, F7
Possible Homo sapiens genes, matched automatically to the figure's text: CTNNB1, APC, FILIP1L, GSK3B, CDH1, LRP6, LRP5

Caption: Newly synthesized β-catenin is immobilized by E-cadherin at adherens junctions []. β-catenin can be released from the adherens junctions by downregulation of E-cadherin or by the activity of protein kinases. Free excess β-catenin is immediately phosphorylated by the destruction complex and thus marked for subsequent degradation. Canonical WNT signaling blocks the activity of the destruction complex resulting in increased levels of cytolasmic β-catenin, which is translocated to the nucleus. In the nucleus, β-catenin induces the expression of WNT target genes: 1) the transcription factors that repress the expression of E-cadherin; 2) MMPs that cleave E-cadherin as well as extracellular matrix (ECM); 3) the ECM and integrin molecules that favor cell-ECM adhesion. These events lead to induction of EMT. FILIP1L enhances β-catenin degradation in centrosomes possibly through: 1) inactivating the component(s) of β-catenin destruction complex, i.e. inactivating kinase activity of CK1 or GSK3β; 2) facilitating phospho-β-catenin recruitment into centrosomes; 3) facilitating polyubiquitination of phospho-β-catenin; 4) facilitating proteasome-mediated phospho-β-catenin degradation downstream of polyubiquitination. Downstream signaling of active β-catenin (via transcriptional regulation) is thus decreased.
